PsrA regulon
Bradyrhizobium japonicum USDA 110, RegPrecise 3

Biological process: Fatty acid degradation
Effector: Oleate
Regulator family: TetR
Regulator locus tag: blr5456
Regulog: PsrA - Rhizobiales
Regulator type: Transcription factor
Regulation mode: repressor
Size: 2 genes in 2 operons
Method: comparative genomics reconstruction; positions are relative to the first gene's start codon

Regulated operons:
- psrA. Sites: CTTCAAACGATAGTTTCATA at -169 (score 5.7); TTTCATACAACTGTTTGAAT at -156 (score 6). Genes: psrA (blr5456): Transcriptional regulator for fatty acid degradation PsrA, TetR family.
- acdH. Sites: ATTCAAACAGTTGTATGAAA at -189 (score 6); TATGAAACTATCGTTTGAAG at -176 (score 5.7). Genes: acdH (bll5455): Acyl-CoA dehydrogenase (EC 1.3.99.3).
